GSK3B (Homo sapiens): relations recorded in INOH
These relations were computed from reaction records, so a cited paper may support only one of the underlying steps. Where INOH names a whole class, such as kinases, every member is listed, tested or not.

GSK3B changes the state of AKT1 [PMID 13678960, 15996891, 16303314]; AKT2 [PMID 13678960, 15996891, 16303314]; AKT3 [PMID 13678960, 15996891, 16303314].
GSK3B controls phosphorylation of AKT1 [PMID 15996891, 16303314]; AKT2 [PMID 15996891, 16303314]; AKT3 [PMID 15996891, 16303314].
GSK3B has its phosphorylation controlled by AKT1 [PMID 7980435, 8524413, 8985174, 9478990, 9582355, 9712142 and 357 more]; AKT2 [PMID 9478990, 9582355, 9712142, 12668767, 17478001, 17604717 and 3 more]; AKT3 [PMID 9478990, 12668767, 17478001, 17604717, 17988211, 18204489 and 1 more].
GSK3B has its state changed by AKT1 [PMID 7980435, 8524413, 8985174, 9478990, 9582355, 9712142 and 361 more].